Pathway: pectin degradation
Organism: Salmonella enteritidis PT4 (strain P125109)

Class: Glycan metabolism

Sub-pathway: 2-dehydro-3-deoxy-D-gluconate from pectin
Step 4 of 5: 4-deoxy-L-threo-5-hexosulose-uronate ketol-isomerase, gene kduI (SEN2861), UniProt B5QWV0, EC 5.3.1.17
  5-dehydro-4-deoxy-D-glucuronate = 3-deoxy-D-glycero-2,5-hexodiulosonate [RHEA:23896]
  Cofactors: Zn(2+)
  Evidence for the pathway: by sequence model
